Pathway figure: Scheme showing hyperglycemia-induced VEGF expression regulated by PRR, RAC1, and miRNA signaling
Paper: The MicroRNA-21 signaling pathway is involved in prorenin receptor (PRR) –induced VEGF expression in ARPE-19 cells under a hyperglycemic condition. Rashidul Haque, et al. Mol Vis. 2017;23:251-262. PMC5398881, F6
Automatic matches of the figure's words to Homo sapiens gene names (unchecked): RAC1, LOX, SMAD7, PTEN, SPRY1, HIF1A
Automatic matches of the figure's words to Mus musculus gene names (unchecked): Rac1, Lox, Smad7, Pten, Spry1, Hif1a

Caption: Scheme showing hyperglycemia-induced VEGF expression regulated by PRR, RAC1, and miRNA signaling. Hyperglycemia-induced PRR activates a small GTPase RAC1 that leads to the increased expression of miR-21 via stimulation of CTGF and LOX. Increased miR-21 targeting SMAD7, SPRY1, and PTEN, and using various signaling pathways (see Discussion) regulates VEGF synthesis in ARPE-19 cells. Arrows indicate activation, and T’s indicate inhibition.
